A drug

Properties
  Formula: C5H9N3. 2HCl
  Exact mass: 183.0330
  Mol weight: 184.06

Efficacy
  Diagnostic aid (control)

The drug described above: Histamine dihydrochloride (USAN)
KEGG drug D04444
Also called: Ceplene (TN)

Classification
  Anatomical Therapeutic Chemical (ATC) classification > L ANTINEOPLASTIC AND IMMUNOMODULATING AGENTS > L03 IMMUNOSTIMULANTS > L03A IMMUNOSTIMULANTS > L03AX Other immunostimulants > L03AX14 Histamine dihydrochloride
  Therapeutic category of drugs in Japan > 7  Agents not mainly for therapeutic purpose > 72  Intracorporeal diagnostic agents > 729  Miscellaneous > 7290  Miscellaneous
  New drug approvals in Europe [br08329.html] > European public assessment reports (EPAR) authorised medicine

Comment
  Therapeutic category: 7290
  ATC code: L03AX14
  Product: D04444<JP/US>
  Product (mixture): D08806<JP>

Cross-references
  CAS: 56-92-8
  PubChem: 47206314
  LigandBox: D04444
  J-GLOBAL: J98.188E
